β-1,4-D-mannosyl-N-acetyl-D-glucosamine degradation

Organisms with evidence: Bacteroides thetaiotaomicron VPI-5482, Pyrococcus horikoshii, Mycoplasmoides pneumoniae M129, Arabidopsis thaliana, Escherichia coli str. K-12 substr. MG1655, Pseudomonas aeruginosa, Sulfurisphaera tokodaii
Source: MetaCyc
The source copy stores no step order; order and directions below are inferred from shared metabolites.

Reactions in order:
1. 4-O-β-D-mannopyranosyl-N-acetyl-D-glucosamine + phosphate <=> N-acetyl-D-glucosamine + α-D-mannose 1-phosphate (EC 2.4.1.320; RXN-15203)
   enzyme: β-1,4-D-mannosyl-N-acetyl-D-glucosamine phosphorylase [Bacteroides thetaiotaomicron], encoded by BT_1033
2. α-D-mannose 1-phosphate <=> D-mannopyranose 6-phosphate (EC 5.4.2.8; PHOSMANMUT-RXN)
   enzyme: phosphomannose mutase [Pyrococcus horikoshii], encoded by PH0923 (O58651)
   enzyme: phosphomannomutase [Mycoplasma pneumoniae], encoded by manB (MPN_066)
   enzyme: phosphomannomutase [Arabidopsis thaliana], encoded by AT2G45790 (At2g45790); activated by α-glucose 1,6-bisphosphate
   enzyme: phosphomannomutase, gene not recorded
   enzyme: phosphomannomutase [Escherichia coli], encoded by cpsG (b2048); located in cytosol
   enzyme: phosphomannomutase [Pseudomonas aeruginosa], encoded by algC (PA5322); cofactors: Mg2+
3. D-mannopyranose 6-phosphate <=> β-D-fructofuranose 6-phosphate (EC 5.3.1.8; MANNPISOM-RXN)
   enzyme: phosphomannose isomerase, gene not recorded
   enzyme: phosphomannose isomerase [Pseudomonas aeruginosa], encoded by algA (PA3551); activated by Co2+, Ni2+, Mg2+, Mn2+; inhibited by L-dithiothreitol
   enzyme: mannose-6-phosphate isomerase [Escherichia coli], encoded by manA (b1613); cofactors: Zn2+; inhibited by 5-phospho-D-arabinonohydroxamate (competitive); located in cytosol
   enzyme: phosphomannose isomerase [Pyrococcus horikoshii], encoded by PH0925 (O58649)
   enzyme: mannose-6-phosphate isomerase [Sulfolobus tokodaii], encoded by ST0242 (STK_02420)
   enzyme: phosphomannose isomerase, gene not recorded; inhibited by 2-deoxy-6-phospho-D-gluconate (competitive), D-erythrose 4-phosphate (competitive), D-mannitol 1-phosphate (competitive), D-mannonate 6-phosphate (competitive)

Genes (10): BT_1033, PH0923, manB, AT2G45790, cpsG, algC, algA, manA, PH0925, ST0242

Identifier: PWY-7586
Synonyms: β-1,4-D-mannosyl-N-acetyl-D-glucosamine degradation
Pathway class: Carbohydrate Degradation
Expected taxonomic range: Bacteroidetes/Chlorobi group
